Type: protein
Organism: Homo sapiens

Targets:
- [this protein] up-regulates Macrophage_activation (phenotype) (indirect). PMID 32283152
- [this protein] up-regulates CCR1 by binding. PMID 14991608

Regulator: CCL7
Identifier: P80098
Protein name: C-C motif chemokine 7